Reaction: (2E,6Z,9Z,12Z,15Z)-octadecapentaenoyl-CoA = (3Z,6Z,9Z,12Z,15Z)-octadecapentaenoyl-CoA
Not balanced or not checked.

The same reaction in each source database:
- BiGG: (2E,6Z,9Z,12Z,15Z)-octadecapentaenoyl-CoA = (3Z,6Z,9Z,12Z,15Z)-octadecapentaenoyl-CoA

Names: Delta-3(Z)-Delta-2(E)-enoyl-CoA isomerase (18:5(3Z,6Z,9Z,12Z,15Z))

Source identifiers: BiGG ECOAI185_3Z6Z9Z12Z15Z_x
MetaNetX MNXR156126
